reductase
KEGG ortholog K16404
Symbol: sorR

Pathways:
  Type I polyketide structures (map01052)

Functional classification:
  KEGG Orthology (KO) > Brite Hierarchies > Protein families: metabolism > Polyketide biosynthesis proteins
  Polyketide biosynthesis proteins > Polyketide tailoring proteins > Others

References:
  Ligon J et al. Characterization of the biosynthetic gene cluster for the antifungal polyketide soraphen A from Sorangium cellulosum So ce26. Gene 285:257-67 (2002) PMID:12039053
